Sphingolipid metabolism in Sungouiella intermedia
Subsystem of sintGEM, a genome-scale metabolic model of Sungouiella intermedia. It holds 76 reactions and 9 genes.

1. IPS phospholipase C, EC 3.1.4.-
   H2O + mannosylinositol phosphorylceramide A (C24) -> ceramide-1 (C24) + mannose-1D-myo-inositol 1-phosphate  (endoplasmic reticulum)
   Genes: YER019W
   Evidence: PMID 11006294, 18296751

2. ceramide-1 hydroxylase (24C), EC 1.-.-.-
   ceramide-1 (C24) + H+ + NADPH + oxygen -> ceramide-2 (C24) + H2O + NADP(+)  (endoplasmic reticulum)
   Genes: YDR297W
   Evidence: PMID 18296751, 9368039

3. dihydroceramidase, EC 3.5.1.-
   ceramide-2 (C24) -> lignoceric acid + phytosphingosine  (endoplasmic reticulum)
   Genes: YPL087W
   Evidence: PMID 10900202, 18296751

4. dihydroceramidase, EC 3.5.1.-
   lignoceric acid + sphinganine <-> ceramide-1 (C24)  (endoplasmic reticulum)
   Genes: YPL087W
   Evidence: PMID 10900202, 18296751

5. phytoceramidase, EC 3.5.1.-
   lignoceric acid + phytosphingosine -> ceramide-2 (C24)  (endoplasmic reticulum)
   Genes: YPL087W
   Evidence: PMID 10702247, 18296751

6. sphingolipid long chain base kinase (phytosphingosine), EC 2.7.1.91
   ATP + phytosphingosine -> ADP + H+ + phytosphingosine 1-phosphate  (endoplasmic reticulum)
   Genes: YLR260W
   Evidence: PMID 18296751, 9677363

7. Phytosphingosine phosphate lyase, EC 4.1.2.27
   phytosphingosine 1-phosphate -> 2-hydroxyhexadecanal + O-phosphoethanolamine  (endoplasmic reticulum)
   Genes: YDR294C
   Evidence: PMID 18296751, 9334171

8. sphingoid base-phosphate phosphatase (phytosphingosine 1-phosphate), EC 3.1.3.-
   H2O + phytosphingosine 1-phosphate -> phosphate + phytosphingosine  (endoplasmic reticulum)
   Genes: YJL134W
   Evidence: PMID 18296751, 9353337, 9419344

9. IPS phospholipase C, EC 3.1.4.-
   H2O + mannosylinositol phosphorylceramide A (C26) -> ceramide-1 (C26) + mannose-1D-myo-inositol 1-phosphate  (endoplasmic reticulum)
   Genes: YER019W
   Evidence: PMID 11006294, 18296751

10. ceramide-1 hydroxylase (26C), EC 1.-.-.-
   ceramide-1 (C26) + H+ + NADPH + oxygen -> ceramide-2 (C26) + H2O + NADP(+)  (endoplasmic reticulum)
   Genes: YDR297W
   Evidence: PMID 18296751, 9368039

11. dihydroceramidase, EC 3.5.1.-
   ceramide-2 (C26) -> cerotic acid + phytosphingosine  (endoplasmic reticulum)
   Genes: YPL087W
   Evidence: PMID 10900202, 18296751

12. dihydroceramidase, EC 3.5.1.-
   cerotic acid + sphinganine <-> ceramide-1 (C26)  (endoplasmic reticulum)
   Genes: YPL087W
   Evidence: PMID 10900202, 18296751

13. IPS phospholipase C, EC 3.1.4.-
   H2O + mannosylinositol phosphorylceramide B' (C24) -> ceramide-2' (C24) + mannose-1D-myo-inositol 1-phosphate  (endoplasmic reticulum)
   Genes: YER019W
   Evidence: PMID 11006294, 18296751

14. IPS phospholipase C, EC 3.1.4.-
   H2O + mannosylinositol phosphorylceramide B' (C26) -> ceramide-2' (C26) + mannose-1D-myo-inositol 1-phosphate  (endoplasmic reticulum)
   Genes: YER019W
   Evidence: PMID 11006294, 18296751

15. IPS phospholipase C, EC 3.1.4.-
   H2O + mannosylinositol phosphorylceramide B (C24) -> ceramide-2 (C24) + mannose-1D-myo-inositol 1-phosphate  (endoplasmic reticulum)
   Genes: YER019W
   Evidence: PMID 11006294, 18296751

16. IPS phospholipase C, EC 3.1.4.-
   H2O + mannosylinositol phosphorylceramide B (C26) -> ceramide-2 (C26) + mannose-1D-myo-inositol 1-phosphate  (endoplasmic reticulum)
   Genes: YER019W
   Evidence: PMID 11006294, 18296751

17. IPS phospholipase C, EC 3.1.4.-
   H2O + mannosylinositol phosphorylceramide C (C24) -> ceramide-3 (C24) + mannose-1D-myo-inositol 1-phosphate  (endoplasmic reticulum)
   Genes: YER019W
   Evidence: PMID 11006294, 18296751

18. IPS phospholipase C, EC 3.1.4.-
   H2O + mannosylinositol phosphorylceramide C (C26) -> ceramide-3 (C26) + mannose-1D-myo-inositol 1-phosphate  (endoplasmic reticulum)
   Genes: YER019W
   Evidence: PMID 11006294, 18296751

19. IPS phospholipase C, EC 3.1.4.-
   H2O + mannosylinositol phosphorylceramide D (C24) -> ceramide-4 (C24) + mannose-1D-myo-inositol 1-phosphate  (endoplasmic reticulum)
   Genes: YER019W
   Evidence: PMID 11006294, 18296751

20. IPS phospholipase C, EC 3.1.4.-
   H2O + mannosylinositol phosphorylceramide D (C26) -> ceramide-4 (C26) + mannose-1D-myo-inositol 1-phosphate  (endoplasmic reticulum)
   Genes: YER019W
   Evidence: PMID 11006294, 18296751

21. IPS phospholipase C, EC 3.1.4.-
   H2O + inositol phosphomannosylinositol phosphoceramide A (C24) -> ceramide-1 (C24) + mannose-(1D-myo-inositol 1-phosphate)2  (endoplasmic reticulum)
   Genes: YER019W
   Evidence: PMID 11006294, 18296751

22. IPS phospholipase C, EC 3.1.4.-
   H2O + inositol phosphomannosylinositol phosphoceramide A (C26) -> ceramide-1 (C26) + mannose-(1D-myo-inositol 1-phosphate)2  (endoplasmic reticulum)
   Genes: YER019W
   Evidence: PMID 11006294, 18296751

23. IPS phospholipase C, EC 3.1.4.-
   H2O + inositol phosphomannosylinositol phosphoceramide B' (C24) -> ceramide-2' (C24) + mannose-(1D-myo-inositol 1-phosphate)2  (endoplasmic reticulum)
   Genes: YER019W
   Evidence: PMID 11006294, 18296751

24. IPS phospholipase C, EC 3.1.4.-
   H2O + inositol phosphomannosylinositol phosphoceramide B' (C26) -> ceramide-2' (C26) + mannose-(1D-myo-inositol 1-phosphate)2  (endoplasmic reticulum)
   Genes: YER019W
   Evidence: PMID 11006294, 18296751

25. IPS phospholipase C, EC 3.1.4.-
   H2O + inositol phosphomannosylinositol phosphoceramide B (C24) -> ceramide-2 (C24) + mannose-(1D-myo-inositol 1-phosphate)2  (endoplasmic reticulum)
   Genes: YER019W
   Evidence: PMID 11006294, 18296751

26. IPS phospholipase C, EC 3.1.4.-
   H2O + inositol phosphomannosylinositol phosphoceramide B (C26) -> ceramide-2 (C26) + mannose-(1D-myo-inositol 1-phosphate)2  (endoplasmic reticulum)
   Genes: YER019W
   Evidence: PMID 11006294, 18296751

27. IPS phospholipase C, EC 3.1.4.-
   H2O + inositol phosphomannosylinositol phosphoceramide C (C24) -> ceramide-3 (C24) + mannose-(1D-myo-inositol 1-phosphate)2  (endoplasmic reticulum)
   Genes: YER019W
   Evidence: PMID 11006294, 18296751

28. IPS phospholipase C, EC 3.1.4.-
   H2O + inositol phosphomannosylinositol phosphoceramide C (C26) -> ceramide-3 (C26) + mannose-(1D-myo-inositol 1-phosphate)2  (endoplasmic reticulum)
   Genes: YER019W
   Evidence: PMID 11006294, 18296751

29. IPS phospholipase C, EC 3.1.4.-
   H2O + inositol phosphomannosylinositol phosphoceramide D (C24) -> ceramide-4 (C24) + mannose-(1D-myo-inositol 1-phosphate)2  (endoplasmic reticulum)
   Genes: YER019W
   Evidence: PMID 11006294, 18296751

30. IPS phospholipase C, EC 3.1.4.-
   H2O + inositol phosphomannosylinositol phosphoceramide D (C26) -> ceramide-4 (C26) + mannose-(1D-myo-inositol 1-phosphate)2  (endoplasmic reticulum)
   Genes: YER019W
   Evidence: PMID 11006294, 18296751

31. IPS phospholipase C, EC 3.1.4.-
   H2O + inositol-P-ceramide A (C24) -> 1D-myo-inositol 3-phosphate + ceramide-1 (C24)  (mitochondrion)
   Genes: YER019W
   Evidence: PMID 17880915, 18296751

32. IPS phospholipase C, EC 3.1.4.-
   H2O + inositol-P-ceramide A (C26) -> 1D-myo-inositol 3-phosphate + ceramide-1 (C26)  (mitochondrion)
   Genes: YER019W
   Evidence: PMID 17880915, 18296751

33. IPS phospholipase C, EC 3.1.4.-
   H2O + inositol-P-ceramide B' (C24) -> 1D-myo-inositol 3-phosphate + ceramide-2' (C24)  (mitochondrion)
   Genes: YER019W
   Evidence: PMID 17880915, 18296751

34. IPS phospholipase C, EC 3.1.4.-
   H2O + inositol-P-ceramide B' (C26) -> 1D-myo-inositol 3-phosphate + ceramide-2' (C26)  (mitochondrion)
   Genes: YER019W
   Evidence: PMID 17880915, 18296751

35. IPS phospholipase C, EC 3.1.4.-
   H2O + inositol-P-ceramide B (C24) -> 1D-myo-inositol 3-phosphate + ceramide-2 (C24)  (mitochondrion)
   Genes: YER019W
   Evidence: PMID 17880915, 18296751

36. IPS phospholipase C, EC 3.1.4.-
   H2O + inositol-P-ceramide B (C26) -> 1D-myo-inositol 3-phosphate + ceramide-2 (C26)  (mitochondrion)
   Genes: YER019W
   Evidence: PMID 17880915, 18296751

37. IPS phospholipase C, EC 3.1.4.-
   H2O + inositol-P-ceramide C (C24) -> 1D-myo-inositol 3-phosphate + ceramide-3 (C24)  (mitochondrion)
   Genes: YER019W
   Evidence: PMID 17880915, 18296751

38. IPS phospholipase C, EC 3.1.4.-
   H2O + inositol-P-ceramide C (C26) -> 1D-myo-inositol 3-phosphate + ceramide-3 (C26)  (mitochondrion)
   Genes: YER019W
   Evidence: PMID 17880915, 18296751

39. IPS phospholipase C, EC 3.1.4.-
   H2O + inositol-P-ceramide D (C24) -> 1D-myo-inositol 3-phosphate + ceramide-4 (C24)  (mitochondrion)
   Genes: YER019W
   Evidence: PMID 17880915, 18296751

40. IPS phospholipase C, EC 3.1.4.-
   H2O + inositol-P-ceramide D (C26) -> 1D-myo-inositol 3-phosphate + ceramide-4 (C26)  (mitochondrion)
   Genes: YER019W
   Evidence: PMID 17880915, 18296751

41. IPS phospholipase C, EC 3.1.4.-
   H2O + mannosylinositol phosphorylceramide A (C24) -> ceramide-1 (C24) + mannose-1D-myo-inositol 1-phosphate  (mitochondrion)
   Genes: YER019W
   Evidence: PMID 17880915, 18296751

42. IPS phospholipase C, EC 3.1.4.-
   H2O + mannosylinositol phosphorylceramide A (C26) -> ceramide-1 (C26) + mannose-1D-myo-inositol 1-phosphate  (mitochondrion)
   Genes: YER019W
   Evidence: PMID 17880915, 18296751

43. IPS phospholipase C, EC 3.1.4.-
   H2O + mannosylinositol phosphorylceramide B' (C24) -> ceramide-2' (C24) + mannose-1D-myo-inositol 1-phosphate  (mitochondrion)
   Genes: YER019W
   Evidence: PMID 17880915, 18296751

44. IPS phospholipase C, EC 3.1.4.-
   H2O + mannosylinositol phosphorylceramide B' (C26) -> ceramide-2' (C26) + mannose-1D-myo-inositol 1-phosphate  (mitochondrion)
   Genes: YER019W
   Evidence: PMID 17880915, 18296751

45. IPS phospholipase C, EC 3.1.4.-
   H2O + mannosylinositol phosphorylceramide B (C24) -> ceramide-2 (C24) + mannose-1D-myo-inositol 1-phosphate  (mitochondrion)
   Genes: YER019W
   Evidence: PMID 17880915, 18296751

46. IPS phospholipase C, EC 3.1.4.-
   H2O + mannosylinositol phosphorylceramide B (C26) -> ceramide-2 (C26) + mannose-1D-myo-inositol 1-phosphate  (mitochondrion)
   Genes: YER019W
   Evidence: PMID 17880915, 18296751

47. IPS phospholipase C, EC 3.1.4.-
   H2O + mannosylinositol phosphorylceramide C (C24) -> ceramide-3 (C24) + mannose-1D-myo-inositol 1-phosphate  (mitochondrion)
   Genes: YER019W
   Evidence: PMID 17880915, 18296751

48. IPS phospholipase C, EC 3.1.4.-
   H2O + mannosylinositol phosphorylceramide C (C26) -> ceramide-3 (C26) + mannose-1D-myo-inositol 1-phosphate  (mitochondrion)
   Genes: YER019W
   Evidence: PMID 17880915, 18296751

49. IPS phospholipase C, EC 3.1.4.-
   H2O + mannosylinositol phosphorylceramide D (C24) -> ceramide-4 (C24) + mannose-1D-myo-inositol 1-phosphate  (mitochondrion)
   Genes: YER019W
   Evidence: PMID 17880915, 18296751

50. IPS phospholipase C, EC 3.1.4.-
   H2O + mannosylinositol phosphorylceramide D (C26) -> ceramide-4 (C26) + mannose-1D-myo-inositol 1-phosphate  (mitochondrion)
   Genes: YER019W
   Evidence: PMID 17880915, 18296751

51. IPS phospholipase C, EC 3.1.4.-
   H2O + inositol phosphomannosylinositol phosphoceramide A (C24) -> ceramide-1 (C24) + mannose-(1D-myo-inositol 1-phosphate)2  (mitochondrion)
   Genes: YER019W
   Evidence: PMID 17880915, 18296751

52. IPS phospholipase C, EC 3.1.4.-
   H2O + inositol phosphomannosylinositol phosphoceramide A (C26) -> ceramide-1 (C26) + mannose-(1D-myo-inositol 1-phosphate)2  (mitochondrion)
   Genes: YER019W
   Evidence: PMID 17880915, 18296751

53. IPS phospholipase C, EC 3.1.4.-
   H2O + inositol phosphomannosylinositol phosphoceramide B' (C24) -> ceramide-2' (C24) + mannose-(1D-myo-inositol 1-phosphate)2  (mitochondrion)
   Genes: YER019W
   Evidence: PMID 17880915, 18296751

54. IPS phospholipase C, EC 3.1.4.-
   H2O + inositol phosphomannosylinositol phosphoceramide B' (C26) -> ceramide-2' (C26) + mannose-(1D-myo-inositol 1-phosphate)2  (mitochondrion)
   Genes: YER019W
   Evidence: PMID 17880915, 18296751

55. IPS phospholipase C, EC 3.1.4.-
   H2O + inositol phosphomannosylinositol phosphoceramide B (C24) -> ceramide-2 (C24) + mannose-(1D-myo-inositol 1-phosphate)2  (mitochondrion)
   Genes: YER019W
   Evidence: PMID 17880915, 18296751

56. IPS phospholipase C, EC 3.1.4.-
   H2O + inositol phosphomannosylinositol phosphoceramide B (C26) -> ceramide-2 (C26) + mannose-(1D-myo-inositol 1-phosphate)2  (mitochondrion)
   Genes: YER019W
   Evidence: PMID 17880915, 18296751

57. IPS phospholipase C, EC 3.1.4.-
   H2O + inositol phosphomannosylinositol phosphoceramide C (C24) -> ceramide-3 (C24) + mannose-(1D-myo-inositol 1-phosphate)2  (mitochondrion)
   Genes: YER019W
   Evidence: PMID 17880915, 18296751

58. IPS phospholipase C, EC 3.1.4.-
   H2O + inositol phosphomannosylinositol phosphoceramide C (C26) -> ceramide-3 (C26) + mannose-(1D-myo-inositol 1-phosphate)2  (mitochondrion)
   Genes: YER019W
   Evidence: PMID 17880915, 18296751

59. IPS phospholipase C, EC 3.1.4.-
   H2O + inositol phosphomannosylinositol phosphoceramide D (C24) -> ceramide-4 (C24) + mannose-(1D-myo-inositol 1-phosphate)2  (mitochondrion)
   Genes: YER019W
   Evidence: PMID 17880915, 18296751

60. IPS phospholipase C, EC 3.1.4.-
   H2O + inositol phosphomannosylinositol phosphoceramide D (C26) -> ceramide-4 (C26) + mannose-(1D-myo-inositol 1-phosphate)2  (mitochondrion)
   Genes: YER019W
   Evidence: PMID 17880915, 18296751

61. IPS phospholipase C, EC 3.1.4.-
   H2O + inositol-P-ceramide A (C24) -> 1D-myo-inositol 1-phosphate + ceramide-1 (C24)  (endoplasmic reticulum)
   Genes: YER019W
   Evidence: PMID 11006294, 18296751

62. IPS phospholipase C, EC 3.1.4.-
   H2O + inositol-P-ceramide A (C26) -> 1D-myo-inositol 1-phosphate + ceramide-1 (C26)  (endoplasmic reticulum)
   Genes: YER019W
   Evidence: PMID 11006294, 18296751

63. IPS phospholipase C, EC 3.1.4.-
   H2O + inositol-P-ceramide B' (C24) -> 1D-myo-inositol 1-phosphate + ceramide-2' (C24)  (endoplasmic reticulum)
   Genes: YER019W
   Evidence: PMID 11006294, 18296751

64. IPS phospholipase C, EC 3.1.4.-
   H2O + inositol-P-ceramide B' (C26) -> 1D-myo-inositol 1-phosphate + ceramide-2' (C26)  (endoplasmic reticulum)
   Genes: YER019W
   Evidence: PMID 11006294, 18296751

65. IPS phospholipase C, EC 3.1.4.-
   H2O + inositol-P-ceramide B (C24) -> 1D-myo-inositol 1-phosphate + ceramide-2 (C24)  (endoplasmic reticulum)
   Genes: YER019W
   Evidence: PMID 11006294, 18296751

66. IPS phospholipase C, EC 3.1.4.-
   H2O + inositol-P-ceramide B (C26) -> 1D-myo-inositol 1-phosphate + ceramide-2 (C26)  (endoplasmic reticulum)
   Genes: YER019W
   Evidence: PMID 11006294, 18296751

67. IPS phospholipase C, EC 3.1.4.-
   H2O + inositol-P-ceramide C (C24) -> 1D-myo-inositol 1-phosphate + ceramide-3 (C24)  (endoplasmic reticulum)
   Genes: YER019W
   Evidence: PMID 11006294, 18296751

68. IPS phospholipase C, EC 3.1.4.-
   H2O + inositol-P-ceramide C (C26) -> 1D-myo-inositol 1-phosphate + ceramide-3 (C26)  (endoplasmic reticulum)
   Genes: YER019W
   Evidence: PMID 11006294, 18296751

69. IPS phospholipase C, EC 3.1.4.-
   H2O + inositol-P-ceramide D (C24) -> 1D-myo-inositol 1-phosphate + ceramide-4 (C24)  (endoplasmic reticulum)
   Genes: YER019W
   Evidence: PMID 11006294, 18296751

70. IPS phospholipase C, EC 3.1.4.-
   H2O + inositol-P-ceramide D (C26) -> 1D-myo-inositol 1-phosphate + ceramide-4 (C26)  (endoplasmic reticulum)
   Genes: YER019W
   Evidence: PMID 11006294, 18296751

71. serine palmitotransferase, EC 2.3.1.50
   L-serine + palmitoyl-CoA -> 3-ketosphinganine + CO2 + CoA  (endoplasmic reticulum)
   Genes: YDR062W and YMR296C
   Evidence: PMID 10713067, 18296751, 2066332, 8058731

72. 3-dehydrosphinganine reductase, EC 1.1.1.102
   3-ketosphinganine + 2 H+ + NADPH -> NADP(+) + sphinganine  (endoplasmic reticulum)
   Genes: YBR265W
   Evidence: PMID 18296751, 9804843

73. phytosphingosine synthesis, EC 1.-.-.-
   H+ + NADPH + oxygen + sphinganine -> H2O + NADP(+) + phytosphingosine  (endoplasmic reticulum)
   Genes: YDR297W
   Evidence: PMID 18296751, 9368039

74. sphingolipid long chain base kinase (sphinganine), EC 2.7.1.91
   ATP + sphinganine -> ADP + H+ + sphinganine 1-phosphate  (endoplasmic reticulum)
   Genes: YLR260W
   Evidence: PMID 18296751, 9677363

75. sphinganine phosphate lyase, EC 4.1.2.27
   sphinganine 1-phosphate -> hexadecanal + O-phosphoethanolamine  (endoplasmic reticulum)
   Genes: YDR294C
   Evidence: PMID 18296751, 9334171

76. sphingoid base-phosphate phosphatase (sphinganine 1-phosphatase), EC 3.1.3.-
   H2O + sphinganine 1-phosphate -> phosphate + sphinganine  (endoplasmic reticulum)
   Genes: YJL134W
   Evidence: PMID 18296751, 9353337, 9419344

Genes: YBR265W, YDR297W, YPL087W, YER019W, YDR294C, YDR062W, YMR296C, YJL134W, YLR260W